One subsystem of yeast-GEM, a genome-scale metabolic model of Saccharomyces cerevisiae S288C, version 9.1.1: 7 reactions and 3 genes.

- CO2 + H2O <=> bicarbonate + H+ in the mitochondrion. bicarbonate formation, no gene assigned.
- CO2 + H2O <=> bicarbonate + H+ in the nucleus. bicarbonate formation, no gene assigned.
- CO2 + H2O <=> bicarbonate + H+ in the cytoplasm. bicarbonate formation, encoded by NCE103 [YNL036W].
- CO2 + H2O <=> bicarbonate + H+ in the extracellular. bicarbonate formation, no gene assigned.
- NADH + 2 oxygen + 2 nitric oxide => H+ + NAD + 2 nitrate in the cytoplasm. nitric oxide, NADH2:oxygen oxidoreductase (EC 1.14.12.17), encoded by YHB1 [YGR234W]. added after new annotation (PR #142) | MetaNetX ID curated (PR #220) | KEGG ID curated (PR #220)
- NADPH + 2 oxygen + 2 nitric oxide => H+ + NADP(+) + 2 nitrate in the cytoplasm. nitric oxide, NADPH2:oxygen oxidoreductase (EC 1.14.12.17), encoded by YHB1 [YGR234W]. added after new annotation (PR #142)
- FMNH2 + oxygen + Ethylnitronate <=> acetaldehyde + FMN + 2 H+ + H2O + Nitrite in the cytoplasm. ethylnitronate:oxygen 2-oxidoreductase (nitrite-forming) (EC 1.13.12.16), encoded by YJR149W. added after new annotation (PR #142)

Genes: NCE103, YHB1, YJR149W

Subsystem: Nitrogen metabolism